Pathway: L-homocysteine biosynthesis
Organism: Cupriavidus taiwanensis (strain DSM 17343 / BCRC 17206 / CCUG 44338 / CIP 107171 / LMG 19424 / R1) (Ralstonia taiwanensis (strain LMG 19424))

Class: Amino-acid biosynthesis

Sub-pathway: L-homocysteine from S-adenosyl-L-homocysteine
Step 1 of 1: Adenosylhomocysteinase, gene ahcY (RALTA_A0188), UniProt B2AGG2, EC 3.13.2.1
  S-adenosyl-L-homocysteine + H2O = L-homocysteine + adenosine [RHEA:21708]
  Cofactors: NAD(+)
  Location: Cytoplasm
  Evidence for the pathway: by sequence model
